7-(5-amino-3,6-dioxocyclohexa-1,4-dien-1-yl)-7-hydroxy-2,6-dimethyl-3,5-dioxoheptanoyl-[chaxamycin PKS] (cpd48852) in ModelSEED biochemistry

formula C29H41N4O14PR2S, charge 0; SMILES *[NH2+][C@@H](COP(=O)([O-])OCC(C)(C)[C@@H](O)C(=O)NCCC(=O)NCCSC(=O)C(C)C(=O)CC(=O)C(C)C(O)C1=CC(=O)C=C(N)C1=O)C(*)=O

MetaCyc Ox-Tetraketide-Chaxamycin-PKS

Formed in:
- Acceptor + 7-(3-amino-2,5-dihydroxyphenyl)-7-hydroxy-2,6-dimethyl-3,5-dioxoheptanoyl-[chaxamycin PKS] <=> Donor-H2 + 7-(5-amino-3,6-dioxocyclohexa-1,4-dien-1-yl)-7-hydroxy-2,6-dimethyl-3,5-dioxoheptanoyl-[chaxamycin PKS] (rxn57660)
Consumed in:
- 6 NADPH + 12 H+ + 2 Malonyl-CoA + 5 D-methylmalonyl-CoA + 7-(5-amino-3,6-dioxocyclohexa-1,4-dien-1-yl)-7-hydroxy-2,6-dimethyl-3,5-dioxoheptanoyl-[chaxamycin PKS] <=> 3 H2O + 6 NADP + 7 CoA + 7 CO2 + an undecaketide-[chaxamycin-PKS] (rxn57378)